DTTP biosynthesis in Staphylococcus aureus (strain JH1)

Class: Pyrimidine metabolism

Member: Thymidylate synthase, gene thyA (SaurJH1_1516), UniProt A6U1P7, EC 2.1.1.45
  dUMP + (6R)-5,10-methylene-5,6,7,8-tetrahydrofolate = 7,8-dihydrofolate + dTMP [RHEA:12104]
  Location: Cytoplasm
  Function: Catalyzes the reductive methylation of 2'-deoxyuridine-5'-monophosphate (dUMP) to 2'-deoxythymidine-5'-monophosphate (dTMP) while utilizing 5,10-methylenetetrahydrofolate (mTHF) as the methyl donor and reductant in the reaction, yielding dihydrofolate (DHF) as a by-product. This enzymatic reaction provides an intracellular de novo source of dTMP, an essential precursor for DNA biosynthesis.
  Evidence for the pathway: by sequence model
